PPP1R13L: pathway-derived functional interactions
Reactome functional interaction network. Organism: Homo sapiens.

- PPP1R13L inhibits (-) [inhibition, same complex, shared input] TP53.
- PPP1R13L inhibits (-) and is acted on by [activation, inhibition] DYRK2, HIPK2, MAPK14, PRKCD.
- PPP1R13L is acted on by [expression control] EBF1, EP300, FOS, IRF1, NFYA, NFYB, SIX5, SPI1.
- PPP1R13L is functionally linked, without direction, to [same complex, shared input] TP63, TP73.